Regulon: LysR regulon
Organism: Citrobacter koseri ATCC BAA-895
Source: RegPrecise 3
Regulator type: Transcription factor
Size: 2 genes in 2 operons
Method: comparative genomics reconstruction; positions are relative to the first gene's start codon
Biological process: Lysine biosynthesis
Effector: LL-2,6-Diaminopimelate
Regulator family: LysR
Regulator locus tag: CKO_04215
Regulog: LysR - Enterobacteriales

Regulated operons:
Operon lysA
  Site: TATATCATTTTTGCATAG at -95 (score 4.8)
  lysA (CKO_04214): Diaminopimelate decarboxylase (EC 4.1.1.20)
Operon lysR
  Site: CTATGCAAAAATGATATA at -47 (score 4.8)
  lysR (CKO_04215): Transcriptional activator protein LysR
